Pathway figure: Cholesterol structure and synthesis
Paper: Cholesterol in the CNS: functions, recycling and remyelination. Emily C. Wuerch, et al. J Neuroinflammation. 2025;22(NA). PMC12255092, F1
Candidate Homo sapiens genes, from OCR of the figure and alias matching: HMGCR, DHCR7, DHCR24

Caption: Cholesterol structure and synthesis. (A) Cholesterol is composed of a central steroid nucleus, non-polar hydrocarbon tail and polar hydroxyl group. (B) Cholesterol synthesis begins with Acetyl-CoA, which is converted to HMG-CoA by the enzyme HMG-CoA synthase (HMGCS) in the cytoplasm. In the endoplasmic reticulum, HMG-CoA is converted to mevalonate by HMG-CoA reductase (HMGCR). Mevalonate undergoes a series of enzymatic reactions, producing lanosterol. In the Kandutsch-Russell pathway, lanosterol is converted to dihydrolanosterol, which is further processed into lathosterol and subsequently 7- dehydrocholesterol (7-DHC). 7-DHC is converted into cholesterol by the enzyme 7- dehydrocholesterol reductase (DHCR7). In the Bloch synthesis pathway, lanosterol is converted to zymosterol, which is then transformed into desmosterol through several enzymatic steps. Desmosterol is then converted into cholesterol by 24-dehydrocholesterol reductase (DHCR24). Dotted arrows indicate multiple enzymatic steps not shown in the figure. Figure created with BioRender
